# Rezatapopt (USAN/INN)
KEGG drug D12982

Properties:
Formula: C28H31F4N5O2
Exact mass: 545.2414
Mol weight: 545.57

Efficacy:
Antineoplastic

Targets:
TP53* (p53) [HSA_VAR:7157v1]

Pathways of the targets:
Pathways in cancer (hsa05200)

Classification:
Target-based classification of drugs > Not elsewhere classified > Genetic information processing > Transcription factor > TP53* (p53) [HSA_VAR:7157v1]

Cross-references:
CAS: 2636846-41-6
PubChem: 504099498
